Organism: Arabidopsis thaliana
Source: AraCyc PMN 17

Reactions in order:
1. L-serine <=> D-serine (EC 5.1.1.10, 5.1.1.18)
   enzyme: serine racemase, encoded by AT4G11640; evidence: PMID 16483618. Note: A cDNA clone was isolated from Arabidopsis thaliana and recombinantly expressed in E.coli. The functional protein encoded was shown to be a serine racemase. Specific activities of racemization of L-serine to D-serine and dehydration of L-serine to pyruvate were demonstrated, indicating that it is a bifunctional enzyme [PMID 16483618]
2. D-serine => 2-aminoprop-2-enoate + H2O
   no enzyme is linked to this step in the database
3. 2-aminoprop-2-enoate => 2-iminopropanoate (spontaneous)
4. 2-iminopropanoate + H2O => pyruvate + ammonium (EC 3.5.99.10; spontaneous)
   enzyme: 2-iminobutanoate/2-iminopropanoate deaminase, encoded by AT3G20390

Genes (2): SR, AT3G20390

This is the pathway D-serine metabolism

Identifier: PWY-6196
Pathway class: D-Amino Acid Degradation
Sub-pathways: D-serine degradation
